Dimetindene H1-Antihistamine Action
Source: PathBank, through Pathway Commons. Organism: Homo sapiens.
Genes (8): GNAQ, GNB1, GNG2, HRH1, ITPR1, NFKB1, PLCB1, PRKCB
Small molecules (5): 1,2-diacyl-sn-glycerol; 1-phosphatidyl-1D-myo-inositol 4,5-bisphosphate; 1D-myo-inositol 1,4,5-trisphosphate; calcium(2+); histamine
These relations were computed from reaction records, so a cited paper may support only one of the underlying steps.

Network:
histamine affects HRH1 [PMID 2419744, 11238657, 12147327, 16354729, 18360087, 23333628].
1-phosphatidyl-1D-myo-inositol 4,5-bisphosphate is consumed under control of PLCB1 [PMID 11672421, 11752597, 15219998, 15343367, 17376402].
1-phosphatidyl-1D-myo-inositol 4,5-bisphosphate is used to produce 1D-myo-inositol 1,4,5-trisphosphate [PMID 7486687, 10579907, 11399424, 11672421, 11752597, 13678960 and 5 more]; 1,2-diacyl-sn-glycerol.
PLCB1 controls production of 1D-myo-inositol 1,4,5-trisphosphate [PMID 1319997, 1328213, 1708307, 2558572, 3144974, 7683662 and 35 more]; 1,2-diacyl-sn-glycerol [PMID 1333955, 1374290, 1376928, 1599430, 1644792, 1705565 and 20 more].
ITPR1 controls transport of the chemical calcium(2+) [PMID 1693919, 11413485, 12471263, 15545263, 16920709, 17429043 and 5 more].
Found in complexes with one another: GNAQ, GNB1, GNG2, HRH1 [PMID 7972043, 9238069, 10518015, 15004227, 15782186, 16099817 and 3 more].
GNAQ interacts with PLCB1 [PMID 11753430, 12193606, 16754659].
NFKB1 interacts with PRKCB.